Regulog: CssR - Bacillales
Species: Bacillales
Database: RegPrecise 3
Biological process: Protein secretion stress response
Effector: CssS, sensor histidine kinase
Regulator family: OmpR
Regulator type: Transcription factor
Regulation mode: activator
Genomes: Oceanobacillus iheyensis HTE831 (3 genes); Bacillus subtilis subsp. subtilis str. 168 (4 genes); Bacillus licheniformis DSM 13 (4 genes); Bacillus pumilus SAFR-032 (4 genes); Bacillus amyloliquefaciens FZB42 (4 genes)
Most common sites: TTTTCATT-(1)-TTATCCCA, TGGGATAA-(1)-AATGAAAA, TGTGAAAT-(0)-TATGAAAA, TTTTCATA-(0)-ATTTCACA, TTTTCACA-(0)-ATTTCCCA, ATTACACA-(1)-TTTTTCCA

Regulated gene orthologs, most conserved first:
- htrB (Serine protease, DegP/HtrA, do-like (EC 3.4.21.-)): 5 of 5 genomes (OB0583, BSU33000, BLi03481, BPUM_2952, RBAM_030110)
- cssR (Two-component response regulator of protein secretion stress, OmpR family): 5 of 5 genomes (OB0584, BSU33010, BLi03482, BPUM_2953, RBAM_030120)
- cssS (Two-component sensor histidine kinase): 5 of 5 genomes (OB0585, BSU33020, BLi03483, BPUM_2954, RBAM_030130)
- htrA (Serine protease, DegP/HtrA, do-like (EC 3.4.21.-)): 4 of 5 genomes (BSU12900, BLi01390, BPUM_1181, RBAM_012750)
